Organism: Bos taurus
Type: enzyme
EC: 2.3.2.27
General function: Involved in protein binding

Pathways:
Protein modification; Protein ubiquitination

Associated metabolites:
Zinc

Protein: TRIM2 protein (gene TRIM2, UniProt A4IF63, BMDBP02351)